# hsa-miR-17-5p (part 2 of 2)

Organism: Homo sapiens
Source: miRTarBase
Content: experimentally tested microRNA to target interactions; genes are those of the organism named

Weak evidence from CLASH, PMID 23622248, continued:
JPT1, KANSL1, KAT2A, KCTD7, KDM4A, KIF1A, KIF5C, KMT2A, LAPTM4A, LARP1, LAS1L, LCOR, LPIN1, LSM14A, MAP3K8, MAP3K9, MBNL1, MDK, MED12, MED13, MEN1, MFHAS1, MKI67, MNT, MOB1B,
MORF4L2, MRPL40, MRPS6, MT-ATP6, MT-CO2, MT-ND2, MT-ND4, MTF1, MTMR3, MTRF1L, MUC21, MYCBP2, NAGK, NAP1L1, NAPEPLD, NBR1, NFAT5, NOC2L, NONO, NOTCH2, NPAS2, NUCKS1, NUFIP2, OFD1, OGA,
OPTN, PAIP1, PBXIP1, PCGF5, PCNX1, PDLIM5, PDPK1, PELI1, PER1, PGAM1, PIGS, PIK3CA, PLAG1, PLEKHM1, PLS1, PLXNA1, POGK, POGZ, PPP1CA, PPP1R15A, PPP2R1A, PRICKLE1, PRPF8, PSD3, PTBP1,
PTTG1, PUDP, QARS1, RAB23, RAB5B, RALGAPA1, RBM12B, RBM5, REEP5, RLF, RMDN1, RNF145, RNF146, RPL21, RPL37, RPL7, RPS15A, RPS27A, RPSA, RTCA, RTN3, RTTN, RUNDC1, RYR2, SDHA,
SEPTIN11, SEPTIN2, SH3GLB2, SIPA1L3, SLC16A2, SLC25A28, SLC25A3, SLC25A37, SLC35E2B, SLC60A2, SMIM15, SON, SOX4, STIL, STK11, SUOX, SURF4, SYNDIG1, TAF9B, TBC1D15, TCEA2, TEFM, TJP1, TMED10, TMEM165,
TMEM9, TMSB10, TMTC4, TNFAIP1, TNFRSF10B, TNPO3, TOB1, TRA2B, TRAP1, TRIM11, TRIM44, TRIM71, TRRAP, TRUB1, TSC2, TUBB4B, TUT1, TXLNA, UBE2S, UBE3C, UBE4A, UQCRFS1, USP38, WAC, WASL,
WDR82, XIAP, ZBED3, ZBTB5, ZC3H18, ZFYVE26, ZIK1, ZNF507, ZNF598, ZNF689, ZSWIM3

Weak evidence from HITS-CLIP, PMID 19536157 (11):
ACOX1, CDIPT, FAHD1, GOLGA2, KLRD1, MAPKAPK5, PEA15, RFXAP, YTHDC1, ZBED1, ZNF454

Weak evidence from HITS-CLIP, PMID 21572407 (2):
- PCNX2 (pecanex 2)
- ARHGAP42 (Rho GTPase activating protein 42)

Weak evidence from HITS-CLIP, PMID 22473208 (315):
TMBIM6, CHURC1, AGFG2, TADA2B, CYBRD1, PKMYT1, AFF1, REV1, ATL3, SENP1, PPP1R3B, GRAMD1A, USP28, SEC16A, DDX5, RRM2, U2SURP, SMAD5, MIDEAS, ATXN1, TTPAL, C2orf69, ANKIB1, CHIC1, TMX3,
FBXO21, FEZ2, PIP4K2A, CNOT7, CCP110, PCMTD1, FOXJ3, PLEKHO2, C6orf120, PHF6, TET3, SCAMP2, CRK, SLC4A7, IFNAR1, NR2C2, CMTR2, GID4, TSG101, SAMTOR, FBXL5, PGM2L1, NUP98, TMEM245, CEP97,
CCDC137, ARHGAP1, NHLRC3, ANKRD13C, FBXO48, TBC1D17, INPP5F, PFKP, SLC16A9, USP3, KPNA2, ZNF280C, PAFAH1B1, PRR14L, OXR1, LAMC1, ORAI1, ADD1, EZH1, ARHGEF18, HECA, SIKE1, SMAD6, KIAA1191, ZBTB6,
USP16, EEIG1, IER3, SCAMP5, PPP3R1, ZBTB33, STX6, MAP3K14, MAK16, E2F5, TMEM167A, GBP3, ENTPD7, TMEM123, SACS, SLAIN2, KLHL15, TXNIP, PHLPP2, GABBR1, SEMA4B, DDHD1, EIF5A2, MLXIP, PTGES3,
TNKS2, FAF2, YOD1, POFUT1, ALDH9A1, MED17, FBXO10, TRAPPC14, ZNF12, ACBD5, SLC35F5, RPL17, NCAPD2, MECP2, CAMK2N2, RCCD1, CRY2, SACK1D, PPP1R12B, LASP1, ATG2A, MCL1, CHAF1A, RAB12, TWF1,
MIMS1, RFXANK, CROT, PNPLA4, GBF1, BRMS1L, LYSMD3, CCSER2, UBC, PRPF4, FAM117B, BTBD7, BTN3A3, DNM1L, PRNP, NIPA1, TAX1BP1, ASB1, KATNAL1, ARAP2, TMEM138, EEA1, EMSY, SUCO, FOXK2,
POLQ, RAN, HAUS8, DUSP18, ANKRD52, RPA2, ZNF597, TNRC6A, MASTL, TMEM64, RAPGEF4, PANK3, SLK, PIP4K2C, ZNF800, FEM1C, M6PR, PURB, MAP3K3, WDR1, RABEP1, CD47, OCRL, BTN3A2, DORIP1,
ITPKB, ANKRD12, RAB11FIP1, ZNF770, MICB, MIDN, PTGER4, ZBTB18, SPOPL, VTI1A, PIGO, ERAP1, LPGAT1, ZNF280B, ORMDL3, TENT5C, REEP3, ATG2B, WDR37, ARHGAP35, CAPRIN2, ATG16L1, VPS26A, E2F2, CRTC3,
RSRP1, WDR89, UXS1, ZBTB9, GAK, NAA50, POLR3G, GOLGA1, ARL1, PLAGL2, UBFD1, KIF23, ZBTB7A, SSH2, ARHGAP12, RAB30, N4BP1, AKTIP, FMNL3, PEAK1, SAMD9L, SNTB2, SRSF2, DENND5B, ATP2B1,
TMEM127, SKI, SQSTM1, ANKFY1, SOD2, GPAM, PTPN4, BAGE5, MINK1, PDZD11, HIF1AN, ACADSB, NSD2, BLOC1S3, IQSEC1, FRMD6, ARCN1, CTSS, EFCAB14, HCP5, NIBAN1, TCF4, RBBP7, AP1G1, MSMO1,
SGTB, FCHO2, PPP6C, NUP35, CHD9, C9orf40, VPS13C, SUSD6, ATG14, VCPKMT, KLHL20, GRPEL2, SESN2, TNFRSF21, TMEM67, GABPB1, ACAP2, ABHD2, MXI1, RAB22A, CEP57, SSX2IP, TMEM267, CPOX, TOPORS,
TGOLN2, ETF1, CYLD, BNIP2, UBR5, CMPK1, NRBP1, MAP3K2, KLHL28, PARD6B, HYCC2, IFNAR2, ATP6V0E1, DYNC1LI2, TANC1, CIT, GIGYF1, TPRG1L, GNS, USP32, GAB1, NFATC2IP, AAK1, MKRN1, TRIM32,
VDAC1, SEC23A, MAPK1, LIMA1, CFL2, UBE2Q2, TLCD3A, TRAPPC10, ZRANB1, STK17B, CAMTA1, MKNK2, RNF216, ITCH, CASP2

Weak evidence from HITS-CLIP, PMID 22927820 (6):
CCDC30, ENTPD4, HAS2, MTMR9, SLC35F6, STAC2

Weak evidence from HITS-CLIP, PMID 23313552 (112):
ABCG8, ABHD18, ACOT9, ANKS4B, ASB16, ATP1B3, BCAS4, BHMT2, BKGD, C14orf119, C1orf50, CAPZA2, CCDC125, CCDC198, CCL5, CD28, CEP104, CPT1A, CXorf38, DCTN5, DDI2, DNAJB13, DNAJB4, DNAL1, DRAXIN,
EIF2B2, ESR2, F2RL1, FAAP24, FKBP14, FOXRED2, GDF5-AS1, GEMIN8, GNB5, GPRIN3, GTF2H3, GTF2IRD2, GTF2IRD2B, H2BC11, HOOK3, HS3ST1, IRAK4, ISCA2, KCND3, KCNK6, KLF10, KLHL27, LDHD, LGSN, LINC00598,
LRIF1, LRRD1, LY6G5B, MAN2B2, MANEAL, METTL8, MSH3, MTRFR, MYLK3, MYO1F, MYPN, NUDT3, NUGGC, OCIAD1, ORAI2, PARD3, PDE4C, PDHB, PRXL2A, PTGIS, QRFPR, RABGAP1L, RBM41, RFK, RNF115,
RNF19B, RNF34, RPL14, RTN2, SANBR, SERINC1, SF3B3, SH3BP5, SLC1A5, SLC25A33, SLC6A4, SLC7A11, STX4, SUGP1, SYNPO2L, TENT4B, THEM4, TMOD3, TNIP3, TRAF3IP2, TRIOBP, TSPAN6, UBE2V2, UBOX5, VPS53,
WWC1, XTBD1, ZBTB25, ZMAT3, ZNF174, ZNF347, ZNF426, ZNF446, ZNF578, ZNF665, ZNF7, ZYG11A

Weak evidence from HITS-CLIP, PMID 23706177 (5):
N4BP2L2, RAB42, RMND1, WDR73, ZNF785

Weak evidence from HITS-CLIP, PMID 23824327 (34):
TM4SF5, POLM, CBX5, POLR3F, KIAA0232, OSTM1, PNRC1, DEGS1, APOH, CYB5A, DHODH, H2BC8, ICA1L, SPIB, WDR53, LSM3, FEM1A, CBX8, SRCAP, FAXC, GRK3, RANGAP1, ELOC, ATAT1, MELK,
C15orf40, GATAD1, SPCS1, BRI3BP, LIAS, GTF2H2C, PAK6, MFSD2A, HIP1

Weak evidence from HITS-CLIP, PMID 24906430 (3):
PRKCB, PIWIL2, MYH9

Weak evidence from HITS-CLIP, PMID 27418678 (10):
C17orf75, DCPH1, DNAAF10, FAM241A, LRRC58, MPPE1, MRPS10, OLAH, SP2, ZNF786

Weak evidence from Immunocytochemistry, Immunohistochemistry, qRT-PCR, PMID 24474786 (1):
MAPK14

Weak evidence from Immunohistochemistry, Microarray, qRT-PCR, PMID 20926598 (1):
MUC17

Weak evidence from In situ hybridization, Next Generation Sequencing (NGS), qRT-PCR, PMID 26233958 (2):
NTN4, PRRG1

Weak evidence from PAR-CLIP, HITS-CLIP, PMID 21572407 (4):
CERCAM ACSL4 ULK1 USP48

Weak evidence from PAR-CLIP, PMID 20371350 (34):
CCDC71L, PRRG4, RPL17-C18orf32, KCNB1, HMGB2, EIF4A2, LRP12, ZBTB37, COX6B1, CCDC6, ZNF354B, LRPAP1, RRAS2, BICD2, AGMAT, RPRD2, CEP43, C18orf32, CAV1, ZNF35, RACGAP1, SESN3, NKIRAS1, TSKU, CKAP2,
CLIP4, RUNX3, ITGB1, F2R, OTUD4, KDM6B, DCAF8, SNAP47, DSPP

Weak evidence from PAR-CLIP, PMID 21572407 (66):
- FAM89A (family with sequence similarity 89 member A)
- FICD (FIC domain protein adenylyltransferase)
- ZNF107 (zinc finger protein 107)
- ZNF805 (zinc finger protein 805)
- GNPTAB (N-acetylglucosamine-1-phosphate transferase subunits alpha and beta)
- PVR (PVR cell adhesion molecule)
- SMOC1 (SPARC related modular calcium binding 1)
- POLR3A (RNA polymerase III subunit A)
- FOXC1 (forkhead box C1)
- CBX1 (chromobox 1)
- ISOC1 (isochorismatase domain containing 1)
- LUZP2 (leucine zipper protein 2)
- FOXJ2 (forkhead box J2)
- EGLN3 (egl-9 family hypoxia inducible factor 3)
- CSDE1 (cold shock domain containing E1)
- ZNF681 (zinc finger protein 681)
- SLC25A46 (solute carrier family 25 member 46)
- LEPROT (leptin receptor overlapping transcript)
- SCD (stearoyl-CoA desaturase)
- H2BC5 (H2B clustered histone 5)
- EPHA4 (EPH receptor A4)
- TRAPPC2 (trafficking protein particle complex subunit 2)
- TCF7L2 (transcription factor 7 like 2)
- SIK1 (salt inducible kinase 1)
- FJX1 (four-jointed box kinase 1)
- DYRK2 (dual specificity tyrosine phosphorylation regulated kinase 2)
- SAMD12 (sterile alpha motif domain containing 12)
- PTPDC1 (protein tyrosine phosphatase domain containing 1)
- MCC (MCC regulator of Wnt signaling pathway)
- RORA (RAR related orphan receptor A)
- STK11IP (serine/threonine kinase 11 interacting protein)
- RAP2C (RAP2C, member of RAS oncogene family)
- YWHAZ (tyrosine 3-monooxygenase/tryptophan 5-monooxygenase activation protein zeta)
- SLC5A3 (solute carrier family 5 member 3)
- WIPF2 (WAS/WASL interacting protein family member 2)
- FEM1B (fem-1 homolog B)
- DIS3L (DIS3 like exosome 3'-5' exoribonuclease)
- SOCS7 (suppressor of cytokine signaling 7)
- EIF2S1 (eukaryotic translation initiation factor 2 subunit alpha)
- ARSJ (arylsulfatase family member J)
- HSPA4L (heat shock protein family A (Hsp70) member 4 like)
- F2RL3 (F2R like thrombin or trypsin receptor 3)
- PLRG1 (pleiotropic regulator 1)
- TMEM200C (transmembrane protein 200C)
- DNAJC28 (DnaJ heat shock protein family (Hsp40) member C28)
- RGMB (repulsive guidance molecule BMP co-receptor b)
- TMEM100 (transmembrane protein 100)
- SAMD8 (sterile alpha motif domain containing 8)
- UBXN2A (UBX domain protein 2A)
- PHAF1 (phagophore assembly factor 1)
- PRKACB (protein kinase cAMP-activated catalytic subunit beta)
- MOSMO (modulator of smoothened)
- PPP6R3 (protein phosphatase 6 regulatory subunit 3)
- SH3GLB1 (SH3 domain containing GRB2 like, endophilin B1)
- CLIC4 (CLIC family member 4)
- FMNL2 (formin like 2)
- RPF2 (ribosome production factor 2 homolog)
- RUFY2 (RUN and FYVE domain containing 2)
- MAVS (mitochondrial antiviral signaling protein)
- RHOC (ras homolog family member C)
- RRN3 (RNA polymerase I transcription factor RRN3)
- FRS2 (fibroblast growth factor receptor substrate 2)
- SLC25A44 (solute carrier family 25 member 44)
- HOXD11 (homeobox D11)
- RAB10 (RAB10, member RAS oncogene family)
- RLIM (ring finger protein, LIM domain interacting)

Weak evidence from PAR-CLIP, PMID 22012620 (37):
FHDC1, TIPE1, ZNF93, SALL3, TMEM196, KMT2B, XIRP2, ABHD15, NME6, DNAJB6, ZNF264, SERF1A, TPK1, RNASEH1, KCNJ8, TXK, EXO5, HMBOX1, SPTLC2, TMEM131L, UNK, TBL1XR1, SERF1B, ZNF385A, EIF4H,
TIMM17A, MTPAP, RPS6KA5, PRKAR1A, ADAT2, CLEC12B, ZNF532, KMT5B, ELAVL2, FBXL7, KLF3, ZMYM1

Weak evidence from PAR-CLIP, PMID 22100165 (18):
- ITGA2 (integrin subunit alpha 2)
- LLPH (LLP homolog, long-term synaptic facilitation factor)
- WNK3 (WNK lysine deficient protein kinase 3)
- TSR1 (TSR1 ribosome maturation factor)
- PFKFB2 (6-phosphofructo-2-kinase/fructose-2,6-biphosphatase 2)
- NRIP3 (nuclear receptor interacting protein 3)
- VPS50 (VPS50 subunit of EARP/GARPII complex)
- NPNT (nephronectin)
- SREK1IP1 (SREK1 interacting protein 1)
- CADM2 (cell adhesion molecule 2)
- SORCS2 (sortilin related VPS10 domain containing receptor 2)
- EMC1 (ER membrane protein complex subunit 1)
- TMEM9B (TMEM9 domain family member B)
- CEP170 (centrosomal protein 170)
- SLCO5A1 (solute carrier organic anion transporter family member 5A1)
- MARCHF4 (membrane associated ring-CH-type finger 4)
- A1CF (APOBEC1 complementation factor)
- ATAD2 (ATPase family AAA domain containing 2)

Weak evidence from PAR-CLIP, PMID 22291592 (1):
- MORC1 (MORC family CW-type zinc finger 1)

Weak evidence from PAR-CLIP, PMID 23446348 (78):
- ACTR2 (actin related protein 2)
- ACVR1B (activin A receptor type 1B)
- AGO3 (argonaute RISC catalytic component 3)
- BCL2L2 (BCL2 like 2)
- BMP8B (bone morphogenetic protein 8b)
- BTF3L4 (basic transcription factor 3 like 4)
- BTG3 (BTG anti-proliferation factor 3)
- CAVIN1 (caveolae associated protein 1)
- CENPQ (centromere protein Q)
- CEP72 (centrosomal protein 72)
- CNKSR3 (CNKSR family member 3)
- COX19 (cytochrome c oxidase assembly factor COX19)
- CRCP (CGRP receptor component)
- CREB1 (cAMP responsive element binding protein 1): qRT-PCR; PMID 23433743
- CRISPLD2 (cysteine rich secretory protein LCCL domain containing 2)
- CYCS (cytochrome c, somatic)
- DCTN6 (dynactin subunit 6)
- DENND11 (DENN domain containing 11)
- DNAJC10 (DnaJ heat shock protein family (Hsp40) member C10)
- DNTTIP2 (deoxynucleotidyltransferase terminal interacting protein 2)
- EFCAB11 (EF-hand calcium binding domain 11)
- ELK4 (ETS transcription factor ELK4)
- EPS15L1 (epidermal growth factor receptor pathway substrate 15 like 1)
- FNBP1L (formin binding protein 1 like)
- FOXK1 (forkhead box K1)
- FXYD5 (FXYD domain containing ion transport regulator 5)
- FZD9 (frizzled class receptor 9)
- GINS4 (GINS complex subunit 4)
- GPR155 (G protein-coupled receptor 155)
- GRK7 (G protein-coupled receptor kinase 7)
- HMGB1 (high mobility group box 1)
- HNRNPR (heterogeneous nuclear ribonucleoprotein R)
- HYPK (huntingtin interacting protein K)
- KCNA7 (potassium voltage-gated channel subfamily A member 7)
- KCNMB1 (potassium calcium-activated channel subfamily M regulatory beta subunit 1)
- KIF6 (kinesin family member 6)
- KLHL36 (kelch like family member 36)
- LZIC (leucine zipper and CTNNBIP1 domain containing)
- MARCHF6 (membrane associated ring-CH-type finger 6)
- MED16 (mediator complex subunit 16)
- MED18 (mediator complex subunit 18)
- MFN1 (mitofusin 1)
- MFSD8 (major facilitator superfamily domain containing 8)
- MIXL1 (Mix paired-like homeobox)
- MORF4L1 (mortality factor 4 like 1)
- NACC2 (NACC family member 2)
- NARS1 (asparaginyl-tRNA synthetase 1)
- NEK8 (NIMA related kinase 8)
- NR2F6 (nuclear receptor subfamily 2 group F member 6)
- PCBP2 (poly(rC) binding protein 2)
- PCLAF (PCNA clamp associated factor)
- PHTF2 (putative homeodomain transcription factor 2)
- POLR1B (RNA polymerase I subunit B)
- PRIM1 (DNA primase subunit 1)
- QKI (QKI, KH domain containing RNA binding)
- QSOX1 (quiescin sulfhydryl oxidase 1)
- RBM20 (RNA binding motif protein 20)
- RESF1 (retroelement silencing factor 1)
- REST (RE1 silencing transcription factor)
- RRAGD (Ras related GTP binding D)
- SERF2 (small EDRK-rich factor 2)
- SLC28A1 (solute carrier family 28 member 1)
- SOCS5 (suppressor of cytokine signaling 5)
- SP4 (Sp4 transcription factor)
- TMEM134 (transmembrane protein 134)
- TMEM242 (transmembrane protein 242)
- TMEM38A (transmembrane protein 38A)
- TNRC6B (trinucleotide repeat containing adaptor 6B)
- TTC9 (tetratricopeptide repeat domain 9)
- WSB1 (WD repeat and SOCS box containing 1)
- YIPF4 (Yip1 domain family member 4)
- ZC3H12C (zinc finger CCCH-type containing 12C)
- ZNF180 (zinc finger protein 180)
- ZNF202 (zinc finger protein 202)
- ZNF417 (zinc finger protein 417)
- ZNF514 (zinc finger protein 514)
- ZNF682 (zinc finger protein 682)
- ZNF780A (zinc finger protein 780A)

Weak evidence from PAR-CLIP, PMID 23592263 (62):
- TPM4 (tropomyosin 4)
- TFAM (transcription factor A, mitochondrial)
- ZNF652 (zinc finger protein 652)
- DUSP2 (dual specificity phosphatase 2)
- CAPN15 (calpain 15)
- POFUT3 (protein O-fucosyltransferase 3)
- PDGFB (platelet derived growth factor subunit B)
- SEMA7A (semaphorin 7A (JohnMiltonHagen blood group))
- CSNK1A1 (casein kinase 1 alpha 1)
- HMGB3 (high mobility group box 3)
- AKAP11 (A-kinase anchoring protein 11)
- ANKRD50 (ankyrin repeat domain 50)
- PTP4A1 (protein tyrosine phosphatase 4A1)
- ERGIC2 (ERGIC and golgi 2)
- UGCG (UDP-glucose ceramide glucosyltransferase)
- LPAR2 (lysophosphatidic acid receptor 2)
- SGPL1 (sphingosine-1-phosphate lyase 1)
- F3 (coagulation factor III, tissue factor)
- CNOT4 (CCR4-NOT transcription complex subunit 4)
- GPR157 (G protein-coupled receptor 157)
- SLC30A7 (solute carrier family 30 member 7)
- ZDHHC20 (zDHHC palmitoyltransferase 20)
- FHIP2A (FHF complex subunit HOOK interacting protein 2A)
- TRIP10 (thyroid hormone receptor interactor 10)
- ANKH (ANKH inorganic pyrophosphate transport regulator)
- SGMS1 (sphingomyelin synthase 1)
- KLF6 (KLF transcription factor 6)
- PTGFRN (prostaglandin F2 receptor inhibitor)
- BZW1 (basic leucine zipper and W2 domains 1)
- PITPNA (phosphatidylinositol transfer protein alpha)
- ATXN7L3B (ataxin 7 like 3B)
- SMIM13 (small integral membrane protein 13)
- SLC22A23 (solute carrier family 22 member 23)
- CHSY1 (chondroitin sulfate synthase 1)
- MYO1D (myosin ID)
- PRICKLE4 (prickle planar cell polarity protein 4)
- BTG2 (BTG anti-proliferation factor 2)
- BSCL2 (BSCL2 lipid droplet biogenesis associated, seipin)
- CNOT6L (CCR4-NOT transcription complex subunit 6 like)
- SPRED1 (sprouty related EVH1 domain containing 1)
- SHOC2 (SHOC2 leucine rich repeat scaffold protein)
- NFIB (nuclear factor I B)
- SLC30A1 (solute carrier family 30 member 1)
- COIL (coilin)
- KIAA0513 (KIAA0513)
- FOXQ1 (forkhead box Q1)
- CABLES1 (Cdk5 and Abl enzyme substrate 1)
- HSPA8 (heat shock protein family A (Hsp70) member 8)
- MYLIP (myosin regulatory light chain interacting protein)
- NIN (ninein)
- ICMT (isoprenylcysteine carboxyl methyltransferase)
- ANKRD33B (ankyrin repeat domain 33B)
- PXK (PX domain containing serine/threonine kinase like)
- MLLT1 (MLLT1 super elongation complex subunit)
- B2M (beta-2-microglobulin)
- PDRG1 (p53 and DNA damage regulated 1)
- ZNF70 (zinc finger protein 70)
- ZFYVE21 (zinc finger FYVE-type containing 21)
- KRT10 (keratin 10)
- AKR7A2 (aldo-keto reductase family 7 member A2)
- NETO2 (neuropilin and tolloid like 2)
- BBX (BBX high mobility group box domain containing)

Weak evidence from PAR-CLIP, PMID 24398324 (10):
ACER2, C3orf38, DNAJB9, GATA6, LAMTOR1, MAP7, MAPRE3, PPP1R15B, SKIL, TRIM37

Weak evidence from PAR-CLIP, PMID 26701625 (6):
- MICOS10-NBL1 (MICOS10-NBL1 readthrough)
- GPR183 (G protein-coupled receptor 183)
- NBL1 (NBL1, DAN family BMP antagonist)
- EREG (epiregulin)
- SYNJ2BP (synaptojanin 2 binding protein)
- RAB3IP (RAB3A interacting protein)

Weak evidence from PAR-CLIP, PMID 27292025 (9):
DPP9, DSTYK, ISY1, KPNA6, NR3C1, PMAIP1, SESN1, SLC12A6, TRIM65

Weak evidence from qRT-PCR, PMID 24955218 (2):
TP53, FAS

Weak evidence from qRT-PCR, PMID 25617127 (1):
PTENP1
